1,6-anhydro-N-acetylmuramate degradation in Mannheimia succiniciproducens (strain KCTC 0769BP / MBEL55E)

Class: Amino-sugar metabolism

Member: Anhydro-N-acetylmuramic acid kinase, gene anmK (MS1946), UniProt Q65R57, EC 2.7.1.170
  1,6-anhydro-N-acetyl-beta-muramate + ATP + H2O = N-acetyl-D-muramate 6-phosphate + ADP + H(+) [RHEA:24952]
  Function: Catalyzes the specific phosphorylation of 1,6-anhydro-N-acetylmuramic acid (anhMurNAc) with the simultaneous cleavage of the 1,6-anhydro ring, generating MurNAc-6-P. Is required for the utilization of anhMurNAc either imported from the medium or derived from its own cell wall murein, and thus plays a role in cell wall recycling.
  Evidence for the pathway: by sequence model
Member: N-acetylmuramic acid 6-phosphate etherase, gene murQ (MS1987), UniProt Q65R16, EC 4.2.1.126
  N-acetyl-D-muramate 6-phosphate + H2O = N-acetyl-D-glucosamine 6-phosphate + (R)-lactate [RHEA:26410]
  Function: Specifically catalyzes the cleavage of the D-lactyl ether substituent of MurNAc 6-phosphate, producing GlcNAc 6-phosphate and D-lactate. Together with AnmK, is also required for the utilization of anhydro-N-acetylmuramic acid (anhMurNAc) either imported from the medium or derived from its own cell wall murein, and thus plays a role in cell wall recycling.
  Evidence for the pathway: by sequence model
